A drug

Properties:
  Formula: C17H22N4O2. H2SO4
  Exact mass: 412.1417
  Mol weight: 412.46

Efficacy:
  Antineoplastic, Toll-like receptor agonist

Targets:
  TLR7
  TLR8 (CD288)

Pathways of the targets:
  Toll-like receptor signaling pathway (hsa04620)

The drug described above: Resiquimod sulfate (USAN)
KEGG drug D13051

Classification:
  Target-based classification of drugs > Signaling molecules and receptors > Pattern recognition receptors > Toll-like receptors > TLR7
  Target-based classification of drugs > Signaling molecules and receptors > Pattern recognition receptors > Toll-like receptors > TLR8 (CD288)

Cross-references:
  CAS: 2762439-40-5
  PubChem: 505917324
